Equation: [alpha-D-Man-(1->3)-alpha-D-Man-(1->3)-alpha-D-Man-(1->2)-alpha-D-Man-(1->2)](n)-alpha-D-Man-(1->3)-alpha-D-Man-(1->3)-alpha-D-Man-(1->3)-alpha-D-GlcNAc-di-trans,octa-cis-undecaprenyl diphosphate + 2 GDP-alpha-D-mannose = alpha-D-Man-(1->2)-alpha-D-Man-(1->2)-[alpha-D-Man-(1->3)-alpha-D-Man-(1->3)-alpha-D-Man-(1->2)-alpha-D-Man-(1->2)](n)-alpha-D-Man-(1->3)-alpha-D-Man-(1->3)-alpha-D-Man-(1->3)-alpha-D-GlcNAc-di-trans,octa-cis-undecaprenyl diphosphate + 2 GDP + 2 H(+)
Participants:
- [alpha-D-Man-(1->3)-alpha-D-Man-(1->3)-alpha-D-Man-(1->2)-alpha-D-Man-(1->2)](n)-alpha-D-Man-(1->3)-alpha-D-Man-(1->3)-alpha-D-Man-(1->3)-alpha-D-GlcNAc-di-trans,octa-cis-undecaprenyl diphosphate: POLYMER:14053; formula C81H133NO27P2(C24H40O20)n, charge (-2)(0)n; polymer of CHEBI:138439
- 2 x GDP-alpha-D-mannose [GDP-α-D-mannose(2−)]: CHEBI:57527; formula C16H23N5O16P2, charge -2; SMILES Nc1nc2c(ncn2[C@@H]2O[C@H](COP(=O)([O-])OP(=O)([O-])O[C@H]3O[C@H](CO)[C@@H](O)[C@H](O)[C@@H]3O)[C@@H](O)[C@H]2O)c(=O)[nH]1
- alpha-D-Man-(1->2)-alpha-D-Man-(1->2)-[alpha-D-Man-(1->3)-alpha-D-Man-(1->3)-alpha-D-Man-(1->2)-alpha-D-Man-(1->2)](n)-alpha-D-Man-(1->3)-alpha-D-Man-(1->3)-alpha-D-Man-(1->3)-alpha-D-GlcNAc-di-trans,octa-cis-undecaprenyl diphosphate: POLYMER:9558; formula C93H153NO37P2(C24H40O20)n, charge (-2)(0)n; polymer of CHEBI:74010
- 2 x GDP [GDP(3−)]: CHEBI:58189; formula C10H12N5O11P2, charge -3; SMILES Nc1nc2c(ncn2[C@@H]2O[C@H](COP(=O)([O-])OP(=O)([O-])[O-])[C@@H](O)[C@H]2O)c(=O)[nH]1
- 2 x H(+) [hydron]: CHEBI:15378; formula H, charge 1; SMILES [H+]
Status: approved, chemically balanced.

Enzymes curated in Swiss-Prot (2 proteins, 1 organisms):
- Escherichia coli: wbdA (M4QN28; physiological direction left-to-right; experimental; PMID:22875852, PMID:22989876, PMID:25422321); wbdA (Q47593; physiological direction left-to-right; by similarity)

Literature: PMID:25422321, PMID:22989876, PMID:22875852

Enzyme classification: EC 2.4.1.371, polymannosyl GlcNAc-diphospho-ditrans,octacis-undecaprenol 2,3-alpha-mannosylpolymerase
Cross-references: MetaCyc RXN-18776
Rhea entry RHEA:13789.
